Organism: Mus musculus
Source: TRRUST v2
Content: regulatory links found by sentence-based text mining and checked by hand

Targets, direction not stated (1):
- Fgf8 (fibroblast growth factor 8): PMID 15358670

Transcription factor: Sp9 (trans-acting transcription factor 9)
